Glycine transporter subfamily
Class: transporter

Members:
- GlyT1: SLC6A9 (solute carrier family 6 member 9)
- GlyT2: SLC6A5 (solute carrier family 6 member 5)
- ATB0,+: SLC6A14 (solute carrier family 6 member 14)
- PROT: SLC6A7 (solute carrier family 6 member 7)